Reaction: S-adenosyl-L-homocysteine (MNXM1102167) + ubiquinone-9 (MNXM1363635) = S-adenosyl-L-methionine (MNXM1363767) + 3-demethylubiquinone-9 (MNXM1370749)
Mass and charge balanced.
Compounds:
- S-adenosyl-L-homocysteine (MNXM1102167; chebi:57856), C14H20N6O5S, charge 0, SMILES NC1=NC=NC2=C1N=CN2[C@@H]1O[C@H](CSCC[C@H]([NH3+])C(=O)[O-])[C@@H](O)[C@H]1O
- ubiquinone-9 (MNXM1363635; chebi:18160), C54H82O4, charge 0, SMILES COC1=C(OC)C(=O)C(C/C=C(\C)CC/C=C(\C)CC/C=C(\C)CC/C=C(\C)CC/C=C(\C)CC/C=C(\C)CC/C=C(\C)CC/C=C(\C)CCC=C(C)C)=C(C)C1=O
- S-adenosyl-L-methionine (MNXM1363767; chebi:59789), C15H23N6O5S, charge 1, SMILES C[S+](CC[C@H]([NH3+])C(=O)[O-])C[C@H]1O[C@@H](N2C=NC3=C2N=CN=C3N)[C@H](O)[C@@H]1O
- 3-demethylubiquinone-9 (MNXM1370749; chebi:58417), C53H79O4, charge -1, SMILES COC1=C([O-])C(=O)C(C)=C(C/C=C(\C)CC/C=C(\C)CC/C=C(\C)CC/C=C(\C)CC/C=C(\C)CC/C=C(\C)CC/C=C(\C)CC/C=C(\C)CCC=C(C)C)C1=O

The same reaction in each source database:
- ModelSEED: S-Adenosyl-L-methionine + 3-Demethylubiquinone-9 = S-Adenosyl-homocysteine + Ubiquinone-9

Names: S-adenosyl-L-methionine:2-nonaprenyl-3-methyl-5-hydroxy-6-methoxy-1,4-benzoquinone 3-O-methyltransferase; 1,4-benzoquinone 3-O-methyltransferase; R07235; S-adenosyl-L-methionine:2-nonaprenyl-3-methyl-5-hydroxy-6-methoxy-; 3-demethylubiquinol 3-O-methyltransferase
EC numbers: 2.1.1.64 (3-demethylubiquinol 3-O-methyltransferase)
Source identifiers: ModelSEED rxn05003
MetaNetX MNXR110921
